sma-14 (WB:WBGene00004866)
GO-CAM causal activity model. Organism: Caenorhabditis elegans.

Annotated activities:
- WBGene00004866 acts causally upstream of or within multicellular organism growth [mutant phenotype: PMID 12717735]
- WBGene00004866 acts causally upstream of or within nematode male tail tip morphogenesis [mutant phenotype: PMID 12717735]
- WBGene00004866 acts causally upstream of or within transforming growth factor beta receptor signaling pathway [genetic interaction: PMID 12717735]